Organism: Yarrowia lipolytica (strain CLIB 122 / E 150) (Yeast) (Candida lipolytica)

Member: Chitobiosyldiphosphodolichol beta-mannosyltransferase, gene ALG1 (YALI0E34133g), UniProt Q6C3K2, EC 2.4.1.142
  an N,N'-diacetylchitobiosyl-diphospho-di-trans,poly-cis-dolichol + GDP-alpha-D-mannose => a beta-D-Man-(1->4)-beta-D-GlcNAc-(1->4)-alpha-D-GlcNAc-diphospho-di-trans,poly-cis-dolichol + GDP + H(+) [RHEA:13865]
  Location: Endoplasmic reticulum membrane; Single-pass membrane protein
  Evidence for the pathway: by similarity
Member: Dol-P-Glc:Glc(2)Man(9)GlcNAc(2)-PP-Dol alpha-1,2-glucosyltransferase, gene ALG10 (YALI0B17226g), UniProt Q6CEA5, EC 2.4.1.256
  an alpha-D-Glc-(1->3)-alpha-D-Glc-(1->3)-alpha-D-Man-(1->2)-alpha-D-Man-(1->2)-alpha-D-Man-(1->3)-[alpha-D-Man-(1->2)-alpha-D-Man-(1->3)-[alpha-D-Man-(1->2)-alpha-D-Man-(1->6)]-alpha-D-Man-(1->6)]-beta-D-Man-(1->4)-beta-D-GlcNAc-(1->4)-alpha-D-GlcNAc-diphospho-di-trans,poly-cis-dolichol + a di-trans,poly-cis-dolichyl beta-D-glucosyl phosphate => a alpha-D-Glc-(1->2)-alpha-D-Glc-(1->3)-alpha-D-Glc-(1->3)-alpha-D-Man-(1->2)-alpha-D-Man-(1->2)-alpha-D-Man-(1->3)-[alpha-D-Man-(1->2)-alpha-D-Man-(1->3)-[alpha-D-Man-(1->2)-alpha-D-Man-(1->6)]-alpha-D-Man-(1->6)]-beta-D-Man-(1->4)-beta-D-GlcNAc-(1->4)-alpha-D-GlcNAc-diphospho-di-trans,poly-cis-dolichol + a di-trans,poly-cis-dolichyl phosphate + H(+) [RHEA:29543]
  Location: Endoplasmic reticulum membrane; Multi-pass membrane protein
  Function: Dol-P-Glc:Glc(2)Man(9)GlcNAc(2)-PP-Dol alpha-1,2-glucosyltransferase that operates in the biosynthetic pathway of dolichol-linked oligosaccharides, the glycan precursors employed in protein asparagine (N)-glycosylation. The assembly of dolichol-linked oligosaccharides begins on the cytosolic side of the endoplasmic reticulum membrane and finishes in its lumen. The sequential addition of sugars to dolichol pyrophosphate produces dolichol-linked oligosaccharides containing fourteen sugars, including two GlcNAcs, nine mannoses and three glucoses. Once assembled, the oligosaccharide is transferred from the lipid to nascent proteins by oligosaccharyltransferases. In the lumen of the endoplasmic reticulum, adds the third and last glucose residue from dolichyl phosphate glucose (Dol-P-Glc) onto the lipid-linked oligosaccharide intermediate Glc(2)Man(9)GlcNAc(2)-PP-Dol to produce Glc(3)Man(9)GlcNAc(2)-PP-Dol.
  Evidence for the pathway: by similarity
Member: GDP-Man:Man(3)GlcNAc(2)-PP-Dol alpha-1,2-mannosyltransferase, gene ALG11 (YALI0D08558g), UniProt Q6C9T3, EC 2.4.1.131
  an alpha-D-Man-(1->3)-[alpha-D-Man-(1->6)]-beta-D-Man-(1->4)-beta-D-GlcNAc-(1->4)-alpha-D-GlcNAc-diphospho-di-trans,poly-cis-dolichol + 2 GDP-alpha-D-mannose => an alpha-D-Man-(1->2)-alpha-D-Man-(1->2)-alpha-D-Man-(1->3)-[alpha-D-Man-(1->6)]-beta-D-Man-(1->4)-beta-D-GlcNAc-(1->4)-alpha-D-GlcNAc-diphospho-di-trans,poly-cis-dolichol + 2 GDP + 2 H(+) [RHEA:29523]
  Location: Endoplasmic reticulum membrane; Single-pass membrane protein
  Function: GDP-Man:Man(3)GlcNAc(2)-PP-Dol alpha-1,2-mannosyltransferase that operates in the biosynthetic pathway of dolichol-linked oligosaccharides, the glycan precursors employed in protein asparagine (N)-glycosylation. The assembly of dolichol-linked oligosaccharides begins on the cytosolic side of the endoplasmic reticulum membrane and finishes in its lumen. The sequential addition of sugars to dolichol pyrophosphate produces dolichol-linked oligosaccharides containing fourteen sugars, including two GlcNAcs, nine mannoses and three glucoses. Once assembled, the oligosaccharide is transferred from the lipid to nascent proteins by oligosaccharyltransferases. Catalyzes, on the cytoplasmic face of the endoplasmic reticulum, the addition of the fourth and fifth mannose residues to the dolichol-linked oligosaccharide chain, to produce Man(5)GlcNAc(2)-PP-dolichol core oligosaccharide.
  Evidence for the pathway: by similarity
Member: Alpha-1,3/1,6-mannosyltransferase ALG2, gene ALG2 (YALI0E31797g), UniProt Q6C3V7, EC 2.4.1.132, 2.4.1.257
  a beta-D-Man-(1->4)-beta-D-GlcNAc-(1->4)-alpha-D-GlcNAc-diphospho-di-trans,poly-cis-dolichol + GDP-alpha-D-mannose => an alpha-D-Man-(1->3)-beta-D-Man-(1->4)-beta-D-GlcNAc-(1->4)-alpha-D-GlcNAc-diphospho-di-trans,poly-cis-dolichol + GDP + H(+) [RHEA:29515]
  an alpha-D-Man-(1->3)-beta-D-Man-(1->4)-beta-D-GlcNAc-(1->4)-alpha-D-GlcNAc-diphospho-di-trans,poly-cis-dolichol + GDP-alpha-D-mannose => an alpha-D-Man-(1->3)-[alpha-D-Man-(1->6)]-beta-D-Man-(1->4)-beta-D-GlcNAc-(1->4)-alpha-D-GlcNAc-diphospho-di-trans,poly-cis-dolichol + GDP + H(+) [RHEA:29519]
  Location: Endoplasmic reticulum membrane; Single-pass membrane protein
  Evidence for the pathway: by similarity
Member: Man(5)GlcNAc(2)-PP-dolichol translocation protein RFT1, gene RFT1 (YALI0E06721g), UniProt Q6C6S3
  Location: Endoplasmic reticulum membrane; Multi-pass membrane protein
  Function: Intramembrane glycolipid transporter that operates in the biosynthetic pathway of dolichol-linked oligosaccharides, the glycan precursors employed in protein asparagine (N)-glycosylation. The sequential addition of sugars to dolichol pyrophosphate produces dolichol-linked oligosaccharides containing fourteen sugars, including two GlcNAcs, nine mannoses and three glucoses. Once assembled, the oligosaccharide is transferred from the lipid to nascent proteins by oligosaccharyltransferases. The assembly of dolichol-linked oligosaccharides begins on the cytosolic side of the endoplasmic reticulum membrane and finishes in its lumen. RFT1 could mediate the translocation of the cytosolically oriented intermediate DolPP-GlcNAc2Man5, produced by ALG11, into the ER lumen where dolichol-linked oligosaccharides assembly continues. However, the intramembrane lipid transporter activity could not be confirmed in vitro.
  Evidence for the pathway: by similarity

Pathway: protein glycosylation (protein modification) in Yarrowia lipolytica (strain CLIB 122 / E 150) (Yeast) (Candida lipolytica).
